Arhgef9 (MGI:MGI:2442233)
GO-CAM causal activity model. Organism: Mus musculus.

Annotated activities:
- Arhgef9 has guanyl-nucleotide exchange factor activity [PMID 11168555]
- Arhgef9 acts causally upstream of or within small GTPase-mediated signal transduction [PMID 11168555]
Other statements:
- Arhgef9 (located in cell cortex) [PMID 11168555]